Ortholog: deubiquitinase DESI2
KEGG ortholog K22763
Symbol: DESI2, PPPDE1
EC: 3.4.19.12

[Genes in model organisms]
- Homo sapiens (human): DESI2
- Mus musculus (house mouse): Desi2
- Drosophila melanogaster (fruit fly): CG12231, CG7222
- Caenorhabditis elegans (nematode): F36D4.5
- Arabidopsis thaliana (thale cress): AT1G47740, AT2G25190, AT4G17486, AT5G25170, AT5G47310
- Rattus norvegicus (rat): Desi2
- Oryza sativa japonica (Japanese rice): 4330193, 4331282, 4331955, 4336575, 4341303, 9269065
